5-Hydroxymethyluracil (cpd01980) in ModelSEED biochemistry

formula C5H6N2O3, charge 0, mass 142.0; SMILES O=c1[nH]cc(CO)c(=O)[nH]1; InChIKey JDBGXEHEIRGOBU-UHFFFAOYSA-N

Synonyms: 5-(hydroxymethyl)-2,4(1H,3H)-pyrimidinedione; 5-(hydroxymethyl)pyrimidine-2,4(1H,3H)-dione; 5-(hydroxymethyl)uracil; 5-HYDROXYMETHYL URACIL

KEGG C03088; MetaCyc CPD-254; ChEBI 16964

Formed in:
- O2 + 2-Oxoglutarate + Thymine => CO2 + Succinate + 5-Hydroxymethyluracil (rxn01026, EC 1.14.11.6)
- 5-Hydroxymethyluracil [inside] <=> 5-Hydroxymethyluracil [outside] (rxn32892)
Consumed in:
- O2 + 2-Oxoglutarate + 5-Hydroxymethyluracil => H2O + CO2 + Succinate + 5-Formyluracil (rxn14323, EC 1.14.11.6)